MNXR199315: reaction in the MetaNetX namespace

Reaction: a dipeptidyl-peptidase substrate (MNXM1562889) + H2O (WATER) = 2 H(+) (MNXM1) + C-terminal proteinogenic amino-acid residue (MNXM729060) + a dipeptide (MNXM729062)
Mass and charge balanced.
EC numbers: 3.4.14

The same reaction in each source database:
- MetaCyc RXN-22457: a dipeptidyl-peptidase substrate + H2O => a dipeptide + a peptide + 2 H+
